Ccm2-Krit1-Ccm3 complex
Mus musculus, CORUM

Functions: angiogenesis; regulation of cell migration involved in sprouting angiogenesis; regulation of blood vessel endothelial cell proliferation involved in sprouting angiogenesis
Disease: OMIM:116860 Cerebral cavernous malformations 1OMIM:603284 Cerebral cavernous malformations 2OMIM:603285 Cerebral cavernous malformations 3
Purification: coimmunoprecipitation
Reference: PMID 17900104

Subunits (3):
- Ccm2 (cerebral cavernous malformation 2): Cerebral cavernous malformations protein 2 homolog
- Krit1 (KRIT1, ankyrin repeat containing): Krev interaction trapped protein 1
- Pdcd10 (programmed cell death 10): Programmed cell death protein 10
